Network: Adenosine-to-inosine RNA editing by ADAR
KEGG network element N01565, Homo sapiens
Type: Reference

Definition
ADAR -| RNA

Steps
1. ADAR inhibits RNA.

Metabolites
RNA (C00046)

Genes
ADAR; adenosine deaminase RNA specific (GeneID 103)

Network maps
RLR signaling (nt06519)

Pathways
RIG-I-like receptor signaling pathway (hsa04622)

References
Santa P et al. The Role of Nucleases and Nucleic Acid Editing Enzymes in the Regulation of Self-Nucleic Acid Sensing. Front Immunol 12:629922 (2021) PMID:33717156
Yu Z et al. RNA editing by ADAR1 marks dsRNA as "self". Cell Res 25:1283-4 (2015) PMID:26596786
